Participants:
- a beta-D-glucosyl-(1<->1')-N-acylsphing-4-enine [β-D-glucosyl-N-acylsphingosine] (inside): CHEBI:22801; formula C25H46NO8R, charge 0; SMILES *C(=O)N[C@@H](CO[C@@H]1O[C@H](CO)[C@@H](O)[C@H](O)[C@H]1O)[C@H](O)/C=C/CCCCCCCCCCCCC
- ATP [ATP(4−)]: CHEBI:30616; formula C10H12N5O13P3, charge -4; SMILES Nc1ncnc2c1ncn2[C@@H]1O[C@H](COP(=O)([O-])OP(=O)([O-])OP(=O)([O-])[O-])[C@@H](O)[C@H]1O
- H2O [water]: CHEBI:15377; formula H2O, charge 0; SMILES O
- a beta-D-glucosyl-(1<->1')-N-acylsphing-4-enine [β-D-glucosyl-N-acylsphingosine] (outside): CHEBI:22801; formula C25H46NO8R, charge 0; SMILES *C(=O)N[C@@H](CO[C@@H]1O[C@H](CO)[C@@H](O)[C@H](O)[C@H]1O)[C@H](O)/C=C/CCCCCCCCCCCCC
- ADP [ADP(3−)]: CHEBI:456216; formula C10H12N5O10P2, charge -3; SMILES Nc1ncnc2c1ncn2[C@@H]1O[C@H](COP(=O)([O-])OP(=O)([O-])[O-])[C@@H](O)[C@H]1O
- phosphate [hydrogenphosphate]: CHEBI:43474; formula HO4P, charge -2; SMILES O=P([O-])([O-])O
- H(+) [hydron]: CHEBI:15378; formula H, charge 1; SMILES [H+]
Reaction SMILES (left to right): *C(=O)N[C@@H](CO[C@@H]1O[C@H](CO)[C@@H](O)[C@H](O)[C@H]1O)[C@H](O)/C=C/CCCCCCCCCCCCC.NC1=NC=NC2=C1N=CN2[C@@H]1O[C@H](COP(=O)([O-])OP(=O)([O-])OP(=O)([O-])[O-])[C@@H](O)[C@H]1O.[H]O[H]>>*C(=O)N[C@@H](CO[C@@H]1O[C@H](CO)[C@@H](O)[C@H](O)[C@H]1O)[C@H](O)/C=C/CCCCCCCCCCCCC.NC1=NC=NC2=C1N=CN2[C@@H]1O[C@H](COP(=O)([O-])OP(=O)([O-])[O-])[C@@H](O)[C@H]1O.O=P([O-])([O-])O.[H+]
Status: approved, transport across a membrane, chemically balanced.

Enzymes curated in Swiss-Prot (5 proteins, 4 organisms):
- Homo sapiens (Human): ABCB1, ATP-dependent translocase ABCB1 (P08183; experimental; PMID:8898203)
- Mus musculus (Mouse): Abcb1b, ATP-dependent translocase ABCB1 (P06795; by similarity); Abcb1a, ATP-dependent translocase ABCB1 (P21447; experimental; PMID:8898203)
- Cricetulus griseus (Chinese hamster) (Cricetulus barabensis griseus): ABCB1, ATP-dependent translocase ABCB1 (P21448; by similarity)
- Rattus norvegicus (Rat): Abcb1, ATP-dependent translocase ABCB1 (P43245; by similarity)

Literature: PMID:17923531, PMID:8898203

These participants make up RHEA:38943: a beta-D-glucosyl-(1<->1')-N-acylsphing-4-enine(in) + ATP + H2O = a beta-D-glucosyl-(1<->1')-N-acylsphing-4-enine(out) + ADP + phosphate + H(+)
Specific form of: a beta-D-glucosylceramide(in) + ATP + H2O = a beta-D-glucosylceramide(out) + ADP + phosphate + H(+) (RHEA:66660)
